The Uncharacterized Protein from Uncultured Bacteria-3 (UPUB3) Family (TC 9.B.242)
============================================================

Transporter Classification Database family. Class 9: Incompletely Characterized Transport Systems; subclass 9.B: Putative transport proteins.

The Uncharacterized Protein from Uncultured Bacteria-3 (UPUB3) Family

Many proteins from uncultured bacteria comprise this family. There are no recognizable members from cultured bacteria. These proteins may have a 4 TMS repeat, but this suggestion needs to be confirmed. These proteins show limited sequence similarity with glycosyl transferases of TC family 9.B.97.